Possible Homo sapiens genes, matched automatically to the figure's text: ELF2, RNASEL, RNASE1

Caption: HIV-1 modulates the interferon-induced antiviral host mechanisms, protein kinase R and 2',5'-oligoadenylate synthesis. Structure in blue represents generic retrovirus transcript with highly structured 5' UTR. Left panel illustrates the 2',5'-oligoadenylate synthesis (2-5OAS) pathway that typically results in RNAseL activation and cleavage of viral double-stranded RNA. Vertical lines within RNaseL indicate ankyrin repeats. Right panel illustrates the double-stranded RNA-inducible PKR pathway. PKR is depicted by the green N-terminal double-stranded RNA binding motif (dsRBM) with central domain and C-terminal kinase domain depicted by pink line. Tat transactivation response element (TAR) RNA binding protein (TRBP), Tat, and 2-5OAS proteins are marked. Tat 86 and Tat 72 indicate the 86 amino acid and 72 amino acid isoforms of HIV-1 Tat. Circles labeled with P indicate phosphorylation. Black arrows indicate normal progression through the pathway. Red block arrows and text boxes outlined in red indicate points of interaction and modulation by HIV-1.
Paper: Mechanisms employed by retroviruses to exploit host factors for translational control of a complicated proteome. Cheryl Bolinger, et al. Retrovirology. 2009;6:8-8. PMC2657110, F2
Pathway figure: HIV-1 modulates the interferon-induced antiviral host mechanisms, protein kinase R and 2',5'-oligoadenylate synthesis
